NO/cGMP/PKG mediated neuroprotection
Homo sapiens pathway, WikiPathways WP4008
Classified as: neuron; signaling pathway; endothelial cell; neural cell; microglial cell; signaling pathway involving second messengers; dementia

NO/cGMP/PKG mediated Neuroprotection.

Proteins on this pathway have targeted assays available via the CPTAC Assay Portal.

How the pathway is wired (the order is not curated; it follows the arrows of the diagram):
1. Calmodulin (Ca²⁺:CALM1 complex) stimulates eNOS (NOS3) [endothelial cell]
2. L-Arginine [microglia] + O₂ [microglia] + NADPH [microglia] + TBH [microglia] is converted to L-Citrulline [microglia] + NADP [microglia] + NO [microglia] (catalysed by iNOS (NOS2) [microglia])
3. L-Arginine [endothelial cell] + O₂ [endothelial cell] + TBH [endothelial cell] + NADPH [endothelial cell] is converted to L-Citrulline [endothelial cell] + NADP [endothelial cell] + NO [endothelial cell] (catalysed by eNOS (NOS3) [endothelial cell])
4. NO [microglia] leads to NO [neuron]
5. NO [neuron] stimulates sGC (GUCY1B2:GUCY1A2:GUCY1A3 (GUCY1A1):GUCY1B3 (GUCY1B1) complex)
6. NO [endothelial cell] leads to NO [neuron]
7. Natriuretric Peptides (ANP (NPPA):BNP (NPPB) complex) stimulates NPR1 [neuron]
8. IL-1B (IL1B) stimulates iNOS (NOS2) [microglia]
9. TNF-a stimulates iNOS (NOS2) [microglia]
10. L-Glutamate leads to NR2 Subunits; NR1 Interacting Proteins; NMDAR: Ligand Complex; NMDA Receptor; NR1 Subunit; CAMK II; NR2 Interacting Proteins (GRIN2D:2xACTN2:GRIN2B:CAMK2G:AKAP9:CAMK2B:NEFL:GRIN2A:CAMK2A:CAMK2D:GRIN2C:GRIN1:Mg²⁺:2xDLG4 complex)
11. IFN-Gamma (IFNG) stimulates iNOS (NOS2) [microglia]
12. LPS stimulates iNOS (NOS2) [microglia]
13. Small solubles leads to Small solubles (catalysed by A Subunits; CNG Cation Channels; B Subunits (CNGB1:CNGA3:CNGA2:CNGA1:CNGB3:CNGA4 complex))
14. Small solubles leads to Cell depolarization [neuron]
15. Ca²⁺ leads to Calmodulin (Ca²⁺:CALM1 complex) (catalysed by NR2 Subunits; NR1 Interacting Proteins; NMDAR: Ligand Complex; NMDA Receptor; NR1 Subunit; CAMK II; NR2 Interacting Proteins (GRIN2D:2xACTN2:GRIN2B:CAMK2G:AKAP9:CAMK2B:NEFL:GRIN2A:CAMK2A:CAMK2D:GRIN2C:GRIN1:Mg²⁺:2xDLG4 complex))
16. Calmodulin (Ca²⁺:CALM1 complex) is converted to nNOS (NOS1) [neuron]
17. cAMP [neuron] is converted to AMP [neuron] (catalysed by PDE3 (PDE3A) [neuron], PDE2 (PDE2A) [neuron])
18. GTP [neuron] is converted to cGMP [neuron] (catalysed by sGC (GUCY1B2:GUCY1A2:GUCY1A3 (GUCY1A1):GUCY1B3 (GUCY1B1) complex), NPR1 [neuron])
19. cGMP [neuron] stimulates A Subunits; CNG Cation Channels; B Subunits (CNGB1:CNGA3:CNGA2:CNGA1:CNGB3:CNGA4 complex)
20. cGMP [neuron] stimulates PDE2 (PDE2A) [neuron]
21. cGMP [neuron] inhibits PDE3 (PDE3A) [neuron]
22. cGMP [neuron] stimulates PKG2 (PRKG2) [neuron]
23. PKG2 (PRKG2) [neuron] inhibits BAD [neuron]
24. PKG2 (PRKG2) [neuron] inhibits NFKBIA [neuron]
25. PKG2 (PRKG2) [neuron] stimulates CREB1 [neuron]
26. BAD [neuron] inhibits XIAP [nucleus]
27. XIAP [nucleus] -> XIAP [nucleus] (transcription/translation)
28. XIAP [nucleus] inhibits [Caspase cascade] [neuron]
29. [Caspase cascade] [neuron] stimulates [Apoptosis] [neuron]
30. NFKBIA [neuron] inhibits NF-kB (NFKB1:NFKB3 (RELA) complex)
31. NF-kB (NFKB1:NFKB3 (RELA) complex) stimulates XIAP [nucleus]
32. NF-kB (NFKB1:NFKB3 (RELA) complex) stimulates BCL2 [nucleus]
33. BCL2 [nucleus] inhibits Mitochondrial Permeability TransitionPore (TSPO:Cyclophilin D (PPID) complex)
34. BCL2 [nucleus] -> BCL2 [nucleus] (transcription/translation)
35. CREB1 [neuron] stimulates BCL2 [nucleus]
36. NO [neuron] leads to NO [neuron]
37. L-Arginine [neuron] + O₂ [neuron] + TBH [neuron] + NADPH [neuron] is converted to L-Citrulline [neuron] + NADP [neuron] + NO [neuron] (catalysed by nNOS (NOS1) [neuron])
38. Small Solubles leads to Small solubles (catalysed by Mitochondrial Permeability TransitionPore (TSPO:Cyclophilin D (PPID) complex))
39. Small solubles leads to Mitochondrial depolarization [mitochondrion]
40. Cytochrome C (CYCS) [mitochondrion] leads to Cytochrome C (CYCS) [neuron] (inhibited by BCL2 [nucleus])
41. Cytochrome C (CYCS) [neuron] stimulates CASP9 [neuron]
42. CASP9 [neuron] stimulates [Caspase cascade] [neuron]

Also drawn, without a connecting line: Ca²⁺; K⁺; Ca²⁺ [neuron]; K⁺ [neuron]; Ca²⁺ [mitochondrion]; K⁺ [mitochondrion]

Members (47): TSPO, GRIN2D, ACTN2, CNGB1, GUCY1B2, XIAP, PDE3A, CNGA3, GRIN2B, CNGA2, CAMK2G, IL1B, GUCY1A2, GUCY1A1, NOS3, CNGA1, NPR1, NFKB1, CNGB3, AKAP9, CASP9, BCL2, NOS1, GUCY1B1, CAMK2B, NPPA, NEFL, PDE2A, GRIN2A, CALM1, CAMK2A, CYCS, CAMK2D, PPID, TNF, GRIN2C, PRKG2, GRIN1, CNGA4, NFKBIA, IFNG, RELA, CREB1, NPPB, DLG4, NOS2, BAD

Compounds: Ca²⁺ (CHEBI:29108), NADP (CHEBI:18009), O₂ (CHEBI:29372), GTP (CHEBI:37565), L-Arginine (CHEBI:16467), K⁺ (CHEBI:29103), L-Citrulline (CHEBI:16349), NO (CHEBI:16480), L-Glutamate (CHEBI:16015), NADPH (CHEBI:16474), cGMP (CHEBI:16356), TBH (CHEBI:64090), AMP (CHEBI:16027), Mg²⁺ (CHEBI:18420), LPS (CHEBI:89981), cAMP (CHEBI:17489)

Linked pathways: Caspase cascade; Apoptosis
Diagram labels: Endothelial cell; Microglia; Neuron; Mitochondrion; Nucleus
Notes on components:
- [Caspase cascade]: See https://www.abeomics.com/caspase-cascade as example for PW model